Relations of Homo sapiens PNP in KEGG, through Pathway Commons
These relations were computed from reaction records, so a cited paper may support only one of the underlying steps.

PNP catalyses a step that follows the step catalysed by RBKS.
PNP catalyses a step that precedes the step catalysed by RBKS.